4-aminobutanal + NADP(+) + H2O = 4-aminobutanoate + NADPH + 2 H(+)
Rhea reaction RHEA:30803

Left side:
- 4-aminobutanal [4-ammoniobutanal]: CHEBI:58264; formula C4H10NO, charge 1; SMILES [NH3+]CCCC=O
- NADP(+) [NADP(3−)]: CHEBI:58349; formula C21H25N7O17P3, charge -3; SMILES NC(=O)c1ccc[n+]([C@@H]2O[C@H](COP(=O)([O-])OP(=O)([O-])OC[C@H]3O[C@@H](n4cnc5c(N)ncnc54)[C@H](OP(=O)([O-])[O-])[C@@H]3O)[C@@H](O)[C@H]2O)c1
- H2O [water]: CHEBI:15377; formula H2O, charge 0; SMILES O
Right side:
- 4-aminobutanoate [γ-aminobutyric acid zwitterion]: CHEBI:59888; formula C4H9NO2, charge 0; SMILES [NH3+]CCCC(=O)[O-]
- NADPH [NADPH(4−)]: CHEBI:57783; formula C21H26N7O17P3, charge -4; SMILES NC(=O)C1=CN([C@@H]2O[C@H](COP(=O)([O-])OP(=O)([O-])OC[C@H]3O[C@@H](n4cnc5c(N)ncnc54)[C@H](OP(=O)([O-])[O-])[C@@H]3O)[C@@H](O)[C@H]2O)C=CC1
- 2 x H(+) [hydron]: CHEBI:15378; formula H, charge 1; SMILES [H+]
Reaction SMILES (left to right): [H]C(=O)CCC[NH3+].NC(=O)C1=CC=C[N+]([C@@H]2O[C@H](COP(=O)([O-])OP(=O)([O-])OC[C@H]3O[C@@H](N4C=NC5=C4N=CN=C5N)[C@H](OP(=O)([O-])[O-])[C@@H]3O)[C@@H](O)[C@H]2O)=C1.[H]O[H]>>[NH3+]CCCC(=O)[O-].NC(=O)C1=CN([C@@H]2O[C@H](COP(=O)([O-])OP(=O)([O-])OC[C@H]3O[C@@H](N4C=NC5=C4N=CN=C5N)[C@H](OP(=O)([O-])[O-])[C@@H]3O)[C@@H](O)[C@H]2O)C=CC1.[H+].[H+]
Status: approved, chemically balanced.
Gene Ontology function: GO:0033721 aldehyde dehydrogenase (NADP+) activity
Cross-references: MetaCyc RXN-14209; KEGG R01986
Specific form of: an aldehyde + NADP(+) + H2O = a carboxylate + NADPH + 2 H(+) (RHEA:11888)
